L-proline biosynthesis in Geobacter sp. (strain M21)

Class: Amino-acid biosynthesis

Sub-pathway: L-glutamate 5-semialdehyde from L-glutamate
Step 1 of 2: Glutamate 5-kinase, gene proB (GM21_3863), UniProt C6E7M0, EC 2.7.2.11
  L-glutamate + ATP = L-glutamyl 5-phosphate + ADP [RHEA:14877]
  Location: Cytoplasm
  Function: Catalyzes the transfer of a phosphate group to glutamate to form L-glutamate 5-phosphate.
  Evidence for the pathway: by sequence model
Step 2 of 2: Gamma-glutamyl phosphate reductase, gene proA (GM21_3862), UniProt C6E7L9, EC 1.2.1.41
  L-glutamate 5-semialdehyde + phosphate + NADP(+) = L-glutamyl 5-phosphate + NADPH + H(+) [RHEA:19541]
  Location: Cytoplasm
  Function: Catalyzes the NADPH-dependent reduction of L-glutamate 5-phosphate into L-glutamate 5-semialdehyde and phosphate. The product spontaneously undergoes cyclization to form 1-pyrroline-5-carboxylate.
  Evidence for the pathway: by sequence model
